Organism: Mus musculus

Receptors in cell-cell communication lists:
Tnfrsf14 (Tumor necrosis factor receptor superfamily member 14): listed by CellChatDB v2, CellTalkDB, ConnectomeDB2025; [this ligand] signalling; cell-cell contact; PMID 21959263, 18193050, 19332782

Ligand: Cd160
Protein name: CD160 antigen